Hydroperoxyeicosapentaenoates
=============================

SwissLipids class SLM:000501324.
Parent class: Eicosanoid derivatives
ChEBI: CHEBI:131876
Lipid structures in the class: 5